Equation: L-aspartate + O2 = iminosuccinate + H2O2
Left side:
- L-aspartate [L-aspartate(1−)]: CHEBI:29991; formula C4H6NO4, charge -1; SMILES [NH3+][C@@H](CC(=O)[O-])C(=O)[O-]
- O2 [dioxygen]: CHEBI:15379; formula O2, charge 0; SMILES O=O
Right side:
- iminosuccinate [iminoaspartate(1−)]: CHEBI:77875; formula C4H4NO4, charge -1; SMILES [NH2+]=C(CC(=O)[O-])C(=O)[O-]
- H2O2 [hydrogen peroxide]: CHEBI:16240; formula H2O2, charge 0; SMILES OO
Reaction SMILES (left to right): [NH3+][C@@H](CC(=O)[O-])C(=O)[O-].O=O>>[NH2+]=C(CC(=O)[O-])C(=O)[O-].[H]OO[H]
Status: approved, chemically balanced.

Enzymes curated in Swiss-Prot (43 proteins, 41 organisms):
- Arabidopsis thaliana (Mouse-ear cress): AO (Q94AY1; experimental; PMID:16698895)
- Bacillus subtilis (strain 168): nadB (P38032; physiological direction left-to-right; experimental; PMID:18959769)
- Escherichia coli (strain K12): nadB (P10902; physiological direction left-to-right; experimental; PMID:11294641, PMID:12200425, PMID:20149100, PMID:2187483, PMID:2841129, PMID:7033218, PMID:8706749, PMID:8706750)
- Sulfurisphaera tokodaii (strain DSM 16993 / JCM 10545 / NBRC 100140 / 7) (Sulfolobus tokodaii): nadB (Q972D2; physiological direction left-to-right; experimental; PMID:18226609, PMID:23371294)
- Acinetobacter baylyi (strain ATCC 33305 / BD413 / ADP1): nadB (Q6F9B6; physiological direction left-to-right; by similarity)
- Agrobacterium fabrum (strain C58 / ATCC 33970) (Agrobacterium tumefaciens (strain C58)): nadB (Q8U8J4; physiological direction left-to-right; by similarity)
- Aquifex aeolicus (strain VF5): nadB (O66973; physiological direction left-to-right; by similarity)
- Caulobacter vibrioides (strain ATCC 19089 / CIP 103742 / CB 15) (Caulobacter crescentus): nadB (Q9A4C3; physiological direction left-to-right; by similarity)
- Clostridium acetobutylicum (strain ATCC 824 / DSM 792 / JCM 1419 / IAM 19013 / LMG 5710 / NBRC 13948 / NRRL B-527 / VKM B-1787 / 2291 / W): nadB (Q97K95; physiological direction left-to-right; by similarity)
- Clostridium perfringens (strain 13 / Type A): nadB (Q8XNE2; physiological direction left-to-right; by similarity)
- Escherichia coli O157:H7: nadB (Q8XA23; physiological direction left-to-right; by similarity)
- Halalkalibacterium halodurans (strain ATCC BAA-125 / DSM 18197 / FERM 7344 / JCM 9153 / C-125) (Bacillus halodurans): nadB (Q9KDJ5; physiological direction left-to-right; by similarity)
- Halobacterium salinarum (strain ATCC 700922 / JCM 11081 / NRC-1) (Halobacterium halobium): nadB (Q9HNZ0; physiological direction left-to-right; by similarity)
- Listeria innocua serovar 6a (strain ATCC BAA-680 / CLIP 11262): nadB (Q929Z2; physiological direction left-to-right; by similarity)
- Listeria monocytogenes serovar 1/2a (strain ATCC BAA-679 / EGD-e): nadB (Q8Y5N4; physiological direction left-to-right; by similarity)
- Mesorhizobium japonicum (strain LMG 29417 / CECT 9101 / MAFF 303099) (Mesorhizobium loti (strain MAFF 303099)): nadB (Q98AV8; physiological direction left-to-right; by similarity)
- Mycobacterium bovis (strain ATCC BAA-935 / AF2122/97): nadB (P65500; physiological direction left-to-right; by similarity)
- Mycobacterium leprae (strain TN): nadB (Q49617; physiological direction left-to-right; by similarity)
- Mycobacterium tuberculosis (strain ATCC 25618 / H37Rv): nadB (P9WJJ9; physiological direction left-to-right; by similarity)
- Mycobacterium tuberculosis (strain CDC 1551 / Oshkosh): nadB (P9WJJ8; physiological direction left-to-right; by similarity)
- Neisseria meningitidis serogroup A / serotype 4A (strain DSM 15465 / Z2491): nadB (Q9JSX4; physiological direction left-to-right; by similarity)
- Neisseria meningitidis serogroup B (strain ATCC BAA-335 / MC58): nadB (Q9K107; physiological direction left-to-right; by similarity)
- Nicotiana tabacum (Common tobacco): AO-2A (A0A1S3YEG8; by similarity); AO-2B (A0A1S4BJT3; by similarity)
- Nostoc sp. (strain PCC 7120 / SAG 25.82 / UTEX 2576): nadB (Q8YXJ6; physiological direction left-to-right; by similarity)
- Oryza sativa subsp. japonica (Rice): Os02g0134400 (Q6Z836)
- Pseudomonas aeruginosa (strain ATCC 15692 / DSM 22644 / CIP 104116 / JCM 14847 / LMG 12228 / 1C / PRS 101 / PAO1): nadB (Q51363; physiological direction left-to-right; by similarity)
- Pyrococcus abyssi (strain GE5 / Orsay): nadB (Q9V2R0; physiological direction left-to-right; by similarity)
- Pyrococcus furiosus (strain ATCC 43587 / DSM 3638 / JCM 8422 / Vc1): nadB (Q8TZL4; physiological direction left-to-right; by similarity)
- Pyrococcus horikoshii (strain ATCC 700860 / DSM 12428 / JCM 9974 / NBRC 100139 / OT-3): nadB (O57765; physiological direction left-to-right; by similarity)
- Ralstonia nicotianae (strain ATCC BAA-1114 / GMI1000) (Ralstonia solanacearum): nadB2 (Q8XQG4; physiological direction left-to-right; by similarity); nadB1 (Q8XWM7; physiological direction left-to-right; by similarity)
- Rhizobium meliloti (strain 1021) (Ensifer meliloti) (Sinorhizobium meliloti): nadB (Q92R32; physiological direction left-to-right; by similarity)
- Rhodospirillum rubrum: nadB (Q59767; physiological direction left-to-right; by similarity)
- Saccharolobus solfataricus (strain ATCC 35092 / DSM 1617 / JCM 11322 / P2) (Sulfolobus solfataricus): nadB (Q97ZC5; physiological direction left-to-right; by similarity)
- Salmonella typhi: nadB (Q8Z4K0; physiological direction left-to-right; by similarity)
- Salmonella typhimurium (strain LT2 / SGSC1412 / ATCC 700720): nadB (Q8ZMX9; physiological direction left-to-right; by similarity)
- Streptomyces coelicolor (strain ATCC BAA-471 / A3(2) / M145): nadB (Q9X8N8; physiological direction left-to-right; by similarity)
- Synechocystis sp. (strain ATCC 27184 / PCC 6803 / Kazusa): nadB (P74562; physiological direction left-to-right; by similarity)
- Vibrio cholerae serotype O1 (strain ATCC 39315 / El Tor Inaba N16961): nadB (Q9KPA4; physiological direction left-to-right; by similarity)
- Xylella fastidiosa (strain 9a5c): nadB (Q9PC57; physiological direction left-to-right; by similarity)
- Xylella fastidiosa (strain Temecula1 / ATCC 700964): nadB (Q87D19; physiological direction left-to-right; by similarity)
- Yersinia pestis: nadB (Q8ZD80; physiological direction left-to-right; by similarity)

Literature: PMID:11863440, PMID:28700220, PMID:8706749, PMID:10425677, PMID:7033218, PMID:8706750, PMID:16698895

Enzyme classification: EC 1.4.3.16, L-aspartate oxidase
Gene Ontology function: GO:0008734 L-aspartate oxidase activity
Cross-references: EcoCyc L-ASPARTATE-OXID-RXN; MetaCyc L-ASPARTATE-OXID-RXN; KEGG R00481
Rhea entry RHEA:25876.
